VanR regulon
Corynebacterium efficiens YS-314, RegPrecise 3

Biological process: Vanillate utilization
Effector: Vanillate; Ferulic acid
Regulator family: PadR
Regulator locus tag: CE0633
Regulog: VanR - Corynebacteriaceae
Regulator type: Transcription factor
Regulation mode: repressor
Size: 4 genes in 2 operons
Method: comparative genomics reconstruction; positions are relative to the first gene's start codon

Regulated operons:
Operon vanA-vanB-vanK
  Site: CCAACTATCTATGAGTTTA at 83 (score 5.7)
  vanA (CE0634): Vanillate O-demethylase oxygenase subunit (EC 1.14.13.82)
  vanB (CE0635): Vanillate O-demethylase oxidoreductase (EC 1.14.13.-)
  vanK (CE0636): Vannilate permease
Operon vanR
  Site: TAAACTCATAGATAGTTGG at -181 (score 5.7)
  vanR (CE0633): Vanillate utilization transcriptional regulator VanR, PadR family
